MNXR160459: Omega-3 desaturase (18:1(9Z)/20:4(8Z,11Z,14Z,17Z))(PC sn-2)

Reaction: Phosphatidylcholine(18:1(9Z)/20:4(8Z,11Z,14Z,17Z)) (MNXM1093770) + 2 Ferrocytochrome b5 (MNXM726614) + 2 NAD(+) (MNXM8) + 2 H2O (WATER) = Phosphatidylcholine(18:1(9Z)/20:3(8Z,11Z,14Z)) (MNXM1093771) + 2 NADH (MNXM10) + 2 Ferricytochrome b5 (MNXM726596) + O2 (MNXM735438)
Not balanced or not checked.

The same reaction in each source database:
- BiGG PCW3DS_OLE_ETA_sn2_c (Omega-3 desaturase (18:1(9Z)/20:4(8Z,11Z,14Z,17Z))(PC sn-2)): 2 H2O H2O + 2 Nicotinamide adenine dinucleotide + 2 Ferrocytochrome b5 + Phosphatidylcholine(18:1(9Z)/20:4(8Z,11Z,14Z,17Z)) = 2 Nicotinamide adenine dinucleotide - reduced + O2 O2 + 2 Ferricytochrome b5 + Phosphatidylcholine(18:1(9Z)/20:3(8Z,11Z,14Z))
